MNXR156062: Enoyl-CoA hydratase (16:2(2E,7Z))

Reaction: 3-hydroxy-(7Z)-hexadecenoyl-CoA = (2E,7Z)-hexadecadienoyl-CoA + H2O
Not balanced or not checked.
Compounds:
- 3-hydroxy-(7Z)-hexadecenoyl-CoA (MNXM1091796; biggM:3hhd7coa)
- (2E,7Z)-hexadecadienoyl-CoA (MNXM1093108; biggM:hd27coa)
- H2O (WATER; mnx:WATER), H2O, charge 0, SMILES [H]O[H]

The same reaction in each source database:
- BiGG ECH162_2E7Z_m (Enoyl-CoA hydratase (16:2(2E,7Z))): 3-hydroxy-(7Z)-hexadecenoyl-CoA = H2O H2O + (2E,7Z)-hexadecadienoyl-CoA
